Hypothesis-Driven Medication Discovery for the Treatment of Psychostimulant Addiction.
Hypothesis-Driven Medication Discovery for the Treatment of Psychostimulant Addiction. Zheng-Xiong Xi, et al. Curr Drug Abuse Rev. ;1(3):303-327. PMC2678839, Fig. (1)

Schematic diagram of the VTA-NAc-VP reward pathway, illustrating the actions of psychostimulants (including cocaine, amphetamine, methamphetamine) on extracellular DA, endocannabinoids (eCBs), glutamate and GABA in both the NAc and VP, and the sites of action of 6 classes of mechanism-based pharmacological agents in development for the treatment of psychostimulant addiction, as reviewed in the present article. The mesolimbic DA system originates in the midbrain ventral tegmental area (VTA) and projects predominantly to the forebrain nucleus accumbens (NAc). DA afferents from the VTA and glutamatergic afferents originating predominantly from the prefrontal cortex (PFC) synapse on NAc medium-spiny GABAergic neurons, which predominantly project to the ventral pallidum (VP). In general, activation of ionotropic glutamate receptors (iGluRs) activates, while activation of DA (D2-like) receptors inhibits NAc medium-spiny GABAergic neurons. Functional inhibition of the NAc-VP GABAergic pathway is believed to play a critical role in drug reward and addiction. Psychostimulants elevate extracellular NAc DA by blocking and/or reversing DA transporters (DAT) on NAc DA axon terminals, which stimulates the release of eCBs from medium-spiny GABAergic neurons, leading to a reduction in release of NAc glutamate and VP GABA. Based on this hypothesis and these underlying neural substrates of addiction, it is proposed that: (1) blockade of DA receptors, in particular D3 receptors, may directly block psychostimulant-enhanced NAc DA transmission and psychostimulant-induced reward and relapse; (2) slow-onset long-acting DAT or monoamine transporter inhibitors may substitute for psychostimulants by blocking DA or monoamine transport, but with pharmacokinetic properties that militate against addiction; (3) GABAmimetic compounds (at least that subset with therapeutic potential for psychostimulant addiction) may act at GABAergic terminals within the (a) VP (shown) or (b) VTA on GABAergic afferents synapsing upon DA neurons (not shown); (4) cannabinoid CB1 receptor antagonists may modulate NAc-VP GABAergic neuronal function by acting on CB1 receptors located on both NAc GABAergic neurons and glutamatergic terminals; (5) compounds acting on mGluRs may alter psychostimulant action by modulating release of presynaptic glutamate and/or the neuronal activity of post-synaptic NAc GABAergic neurons; (6) kappa opioid receptor agonists may attenuate psychostimulant actions by inhibiting DA release in the NAc; and (7) compounds acting on 5-HT2A and/or 5HT2C receptors may attenuate psychostimulant action by modulating DA neuron activity and DA release in the NAc. More details are discussed in the text of this review.
